Left side:
- hexanoyl-CoA [hexanoyl-CoA(4−)]: CHEBI:62620; formula C27H42N7O17P3S, charge -4; SMILES CCCCCC(=O)SCCNC(=O)CCNC(=O)[C@H](O)C(C)(C)COP(=O)([O-])OP(=O)([O-])OC[C@H]1O[C@@H](n2cnc3c(N)ncnc32)[C@H](O)[C@@H]1OP(=O)([O-])[O-]
- H2O [water]: CHEBI:15377; formula H2O, charge 0; SMILES O
Right side:
- hexanoate: CHEBI:17120; formula C6H11O2, charge -1; SMILES CCCCCC(=O)[O-]
- CoA [coenzyme A(4−)]: CHEBI:57287; formula C21H32N7O16P3S, charge -4; SMILES CC(C)(COP(=O)([O-])OP(=O)([O-])OC[C@H]1O[C@@H](n2cnc3c(N)ncnc32)[C@H](O)[C@@H]1OP(=O)([O-])[O-])[C@@H](O)C(=O)NCCC(=O)NCCS
- H(+) [hydron]: CHEBI:15378; formula H, charge 1; SMILES [H+]
Reaction SMILES (left to right): CCCCCC(=O)SCCNC(=O)CCNC(=O)[C@H](O)C(C)(C)COP(=O)([O-])OP(=O)([O-])OC[C@H]1O[C@@H](N2C=NC3=C2N=CN=C3N)[C@H](O)[C@@H]1OP(=O)([O-])[O-].[H]O[H]>>CCCCCC(=O)[O-].CC(C)(COP(=O)([O-])OP(=O)([O-])OC[C@H]1O[C@@H](N2C=NC3=C2N=CN=C3N)[C@H](O)[C@@H]1OP(=O)([O-])[O-])[C@@H](O)C(=O)NCCC(=O)NCCS.[H+]
Status: approved, chemically balanced.

Enzymes curated in Swiss-Prot (19 proteins, 9 organisms):
- Escherichia coli (strain K12): tesA, Thioesterase 1/protease 1/lysophospholipase L1 (P0ADA1; physiological direction left-to-right; experimental; PMID:4554913); tesB, Acyl-CoA thioesterase 2 (P0AGG2; physiological direction left-to-right; experimental; PMID:24271180)
- Homo sapiens (Human): ACOT8, Acyl-coenzyme A thioesterase 8 (O14734; physiological direction left-to-right; experimental; PMID:9153233); ACAA2, 3-ketoacyl-CoA thiolase, mitochondrial (P42765; physiological direction left-to-right; experimental; PMID:25478839); ACOT12, Acetyl-coenzyme A thioesterase (Q8WYK0; physiological direction left-to-right; by similarity); ACOT13, Acyl-coenzyme A thioesterase 13 (Q9NPJ3; physiological direction left-to-right; experimental; PMID:19170545)
- Mus musculus (Mouse): Acot8, Acyl-coenzyme A thioesterase 8 (P58137; physiological direction left-to-right; experimental; PMID:11673457); Acaa2, 3-ketoacyl-CoA thiolase, mitochondrial (Q8BWT1; physiological direction left-to-right; by similarity); Acot13, Acyl-coenzyme A thioesterase 13 (Q9CQR4; physiological direction left-to-right; experimental; PMID:19405909); Acot12, Acetyl-coenzyme A thioesterase (Q9DBK0; physiological direction left-to-right; by similarity)
- Mycobacterium tuberculosis (strain ATCC 25618 / H37Rv): fcoT, (2E)-enoyl-[ACP] glycyltransferase (P9WM67; experimental; PMID:17524985)
- Rattus norvegicus (Rat): Acaa2, 3-ketoacyl-CoA thiolase, mitochondrial (P13437; physiological direction left-to-right; experimental; PMID:16476568); Acot8, Acyl-coenzyme A thioesterase 8 (Q8VHK0; physiological direction left-to-right; experimental; PMID:11785945); Acot12, Acetyl-coenzyme A thioesterase (Q99NB7; physiological direction left-to-right; experimental; PMID:11322891)
- Bos taurus (Bovine): ACAA2, 3-ketoacyl-CoA thiolase, mitochondrial (Q3T0R7; physiological direction left-to-right; by similarity)
- Escherichia coli O157:H7: tesB, Acyl-CoA thioesterase 2 (P0AGG3; physiological direction left-to-right; by similarity)
- Escherichia coli O6:H1 (strain CFT073 / ATCC 700928 / UPEC): tesA, Thioesterase 1/protease 1/lysophospholipase L1 (P0ADA2; physiological direction left-to-right; by similarity)
- Pongo abelii (Sumatran orangutan) (Pongo pygmaeus abelii): ACOT13, Acyl-coenzyme A thioesterase 13 (Q5R833; physiological direction left-to-right; by similarity); ACAA2, 3-ketoacyl-CoA thiolase, mitochondrial (Q5RES5; physiological direction left-to-right; by similarity)

Literature: PMID:24271180, PMID:4554913, PMID:11785945, PMID:11673457, PMID:17524985

These participants make up RHEA:40115: hexanoyl-CoA + H2O = hexanoate + CoA + H(+)
Gene Ontology function: GO:0052815 medium-chain fatty acyl-CoA hydrolase activity
Specific form of: a medium-chain fatty acyl-CoA + H2O = a medium-chain fatty acid + CoA + H(+) (RHEA:68184)
